Batf: innate immunity interactions
Curated in InnateDB. Organism: Mus musculus.

- Batf interacts with Aicda (physical association; Aicda dna). chromatin immunoprecipitation assay, T cell, PMID 21572431
- Batf interacts with Ctla4 (physical association; Ctla4 dna). chromatin immunoprecipitation array, T cell, spleen, PMID 22983707
- Batf interacts with Il10 (physical association; Il10 dna). chromatin immunoprecipitation assay, lymphocyte, spleen, PMID 28166218
- Batf interacts with Il12rb2 (physical association; Il12rb2 dna). chromatin immunoprecipitation assay, CD8-positive, alpha-beta T cell, spleen, PMID 24584090
- Batf interacts with Il2ra (physical association; Il2ra dna). chromatin immunoprecipitation assay, CD8-positive, alpha-beta T cell, spleen, PMID 24584090
- Batf interacts with Maf (physical association; Maf dna). chromatin immunoprecipitation assay, T cell, PMID 21572431
- Batf interacts with Prdm1 (physical association; Prdm1 dna). chromatin immunoprecipitation assay, CD8-positive, alpha-beta T cell, spleen, PMID 24584090
- Batf interacts with Stat3 (physical association; Batf dna). chromatin immunoprecipitation array, T-helper 17 cell, spleen, PMID 20493732
- Bcl11b interacts with Batf (physical association; Bcl11b dna). electrophoretic mobility supershift assay, epithelial cell, embryonic kidney cell line, PMID 22983707
- Bcl6 interacts with Batf (physical association; Bcl6 dna). chromatin immunoprecipitation assay, T cell, PMID 21572431
- Complex of 3 interactors (physical association; Il10 dna). chromatin immunoprecipitation assay, lymphocyte, spleen, PMID 28166218
- Il12rb1 interacts with Batf (physical association; Il12rb1 dna). chromatin immunoprecipitation array, T cell, spleen, PMID 22983707
- Il17a interacts with Batf (physical association; Il17a dna). chromatin immunoprecipitation array, T cell, spleen, PMID 22983707
- Il21 interacts with Batf (physical association; Il21 dna). chromatin immunoprecipitation array, T cell, spleen, PMID 22983707
- Il23a interacts with Batf (physical association; Il23a dna). chromatin immunoprecipitation array, T cell, spleen, PMID 22983707
- Il23r interacts with Batf (physical association; Il23r dna). chromatin immunoprecipitation array, T cell, spleen, PMID 22983707